PI4K2B
Type: protein
Organism: Homo sapiens
Identifier: Q8TCG2
Protein name: Phosphatidylinositol 4-kinase type 2-beta

Targets:
- PI4K2B up-regulates the quantity of 1-phosphatidyl-1D-myo-inositol 4-phosphate (small molecule) by chemical modification. PMID 10101268
- PI4K2B up-regulates the quantity of ADP(3-) (small molecule) by chemical modification. PMID 10101268
- PI4K2B down-regulates the quantity of 1-phosphatidyl-1D-myo-inositol(1-) (small molecule) by chemical modification. PMID 10101268
- PI4K2B down-regulates the quantity of ATP(4-) (small molecule) by chemical modification. PMID 10101268